Lat: innate immunity interactions
Curated in InnateDB. Organism: Mus musculus.

Fyn, Lat, Lyn and Pik3r1 forms a complex (complex assembly; Pik3r1 DNA). cosedimentation through density gradient, mast cell, bone marrow, PMID 12089510